A biosynthetic gene cluster
Organism: Streptomyces cattleya NRRL 8057 = DSM 46488 (NCBI taxon 1003195)
Biosynthetic class: NRPS, Type I; PKS
Locus: CP003219.1, positions 3428542-3470332. Evidence linking the locus to the compound: Heterologous expression
Annotation: completeness unknown, quality questionable.

Genes, in cluster order
SCATT_32550 (AEW95626.1; 116 aa, - strand): hypothetical protein
SCATT_32560 (AEW95627.1; 276 aa, - strand): methylthioadenosine phosphorylase
SCATT_32570 (AEW95628.1; 246 aa, - strand): 2,3-diketo-5-methylthio-1-phosphopentane phosphatase
SCATT_32580 (AEW95629.1; 192 aa, - strand): putative oxidoreductase
SCATT_32590 (AEW95630.1; 547 aa, - strand): putative initiation factor eIF-2B alpha subunit-like protein
SCATT_32600 (AEW95631.1; 238 aa, - strand): hypothetical protein
SCATT_32610 (AEW95632.1; 492 aa, - strand): crotonyl CoA reductase. predicted role: biosynthetic, additional; domain order PKS_ER
SCATT_32620 (AEW95633.1; 457 aa, - strand): cytochrome P450 protein. predicted role: biosynthetic, additional; domains p450
SCATT_32630 (AEW95634.1; 2384 aa, + strand): non-ribosomal peptide synthetase. predicted role: biosynthetic; domain order Condensation_Starter - AMP-binding - PCP - Condensation_DCL - AMP-binding - PCP - Thioesterase
SCATT_32640 (AEW95635.1; 401 aa, + strand): FAD-dependent monooxygenase. predicted role: other
SCATT_32650 (AEW95636.1; 456 aa, + strand): monooxygenase, FAD-binding protein. predicted role: biosynthetic, additional; domain order Condensation_LCL
SCATT_32660 (AEW95637.1; 288 aa, + strand): hypothetical protein. predicted role: biosynthetic, additional; domain order PKS_KR
SCATT_32670 (AEW95638.1; 150 aa, + strand): hypothetical protein
SCATT_32680 (AEW95639.1; 5950 aa, + strand): type I polyketide synthase. predicted role: biosynthetic; domain order PKS_KS(Hybrid-KS) - PKS_AT - PKS_PP - PKS_KS(Modular-KS) - PKS_AT - PKS_DH - PKS_KR - PKS_PP - PKS_KS(Modular-KS) - PKS_AT - PKS_DH - PKS_KR - PKS_PP - PKS_KS(Modular-KS) - PKS_AT - PKS_DH - PKS_KR - ACP
SCATT_32690 (AEW95640.1; 257 aa, - strand): hypothetical protein
SCATT_32700 (AEW95641.1; 215 aa, + strand): ATP-dependent Clp protease proteolytic subunit 1
SCATT_32710 (AEW95642.1; 238 aa, + strand): ATP-dependent Clp protease proteolytic subunit
SCATT_32720 (AEW95643.1; 489 aa, + strand): transmembrane efflux protein. predicted role: transport

Assembly line
Modules named Unk have no recorded position, so they may be out of order or listed twice.
Module Unk01 on SCATT_32630 (NRPS type1): adenylation selecting serine [Structure-based inference; Homology]
Module Unk02 on SCATT_32630 (NRPS type1): adenylation selecting azetidine-2-carboxylic acid [Structure-based inference; Homology]

References: PMID 35246663

This cluster makes clipibicyclene, azabicyclene B, azabicyclene C, azabicyclene D (MIBiG BGC0002697).

Compounds
clipibicyclene: bioactivity: antibacterial
azabicyclene B
azabicyclene C
azabicyclene D